Escorting Ras
Escorting Ras. Ze-Yi Zheng, et al. Small GTPases. 2012 Oct 1;3(4):236-239. PMC3520888, F1

Figure 1. A model of the shuttling of H-Ras or N-Ras between the plasma membrane and endosomes. Activated Ras proteins stimulate the RIN1 effector, which then activates and recruits Rabex-5 to ubiquitylate Ras to facilitate retention in endosomes. One consequence of endosomal internalization is suppression of the signaling output from the Ras pathway (I).– A fraction of the GTP-bound and ubiquitylated Ras can also stimulate ESCRT-III components CHMP6 and VPS4A to enable sorting and recycling of components from the Ras pathway, such as EGFR (and possibly Ras itself) back to the plasma membrane. This pathway apparently enhances Ras signaling (II). Ubiquitylation of Ras in Pathway I forms a negative feedback loop to more efficiently attenuate Ras signaling, while Pathway II acts in a positive feedback loop for sustained and prolonged Ras signaling. Proper balancing of these two pathways can serve to fine tune Ras signaling outputs. Question marks denote many important questions that hopefully will be addressed in the future (see text).

Text mining of the figure suggests these Homo sapiens genes: RIN1, VPS4A, CHMP6, EGFR
